# ACADSB (Short/branched chain specific acyl-CoA dehydrogenase, mitochondrial, P45954), Homo sapiens

Lipid metabolism enzyme curated in SwissLipids (SLP:000001415). Curated reactions: 5.

1. (2S)-methylbutanoyl-CoA + H+ + oxidized [electron-transfer flavoprotein] => reduced [electron-transfer flavoprotein] + (E)-2-methylcrotonoyl-CoA (RHEA:48257)
2. oxidized [electron-transfer flavoprotein] + isobutanoyl-CoA + H+ => reduced [electron-transfer flavoprotein] + methacrylyl-CoA (RHEA:44181)
3. butanoyl-CoA + oxidized [electron-transfer flavoprotein] + H+ => reduced [electron-transfer flavoprotein] + crotonoyl-CoA (RHEA:24005)
4. hexanoyl-CoA + H+ + oxidized [electron-transfer flavoprotein] => reduced [electron-transfer flavoprotein] + (2E)-hexenoyl-CoA (RHEA:43465)
5. H+ + oxidized [electron-transfer flavoprotein] + 2-methylhexanoyl-CoA => 2-methylhexenoyl-CoA + reduced [electron-transfer flavoprotein] (RHEA:48273)